The Yeast Pheromone-induced Plasma Membrane Mating Cell Fusion Protein (PRM1) Family (TC 9.B.63)
============================================================

Transporter Classification Database family. Class 9: Incompletely Characterized Transport Systems; subclass 9.B: Putative transport proteins.

Prm1 is a pheromone-regulated membrane glycoprotein involved in the plasma membrane fusion event that occurs during Saccharomyces cerevisiae mating. Although this function suggests that Prm1 should act at contact sites in pairs of mating yeast cells where plasma membrane fusion occurs, only a small percentage of the total Prm1 is detected on the plasma membrane. Olmo and Grote 2010 therefore investigated the intracellular transport of Prm1 and how this transport contributes to cell fusion. Two Prm1 chimeras that were sorted away from the contact site had reduced fusion activity, indicating that Prm1 indeed functions at contact sites. However, most Prm1 is located in endosomes and other cytoplasmic organelles and is targeted to vacuoles for degradation. Under all mating conditions, a pool of Prm1 was retained at polarized sites on the plasma membrane and was sufficient to promote plasma membrane fusion. Prm1 is also required for fusion in fission yeast (Curto et al. 2014). Kex2 and Kex1golgi-resident proteases may promote cell fusion by proteolytically processing one or more protein(s) that act in parallel to Prm1 as an alternative fusion machine (Heiman et al. 2007).